Left side:
- chrysophanol-9-anthrone: CHEBI:3686; formula C15H12O3, charge 0; SMILES Cc1cc(O)c2c(c1)Cc1cccc(O)c1C2=O
- O2 [dioxygen]: CHEBI:15379; formula O2, charge 0; SMILES O=O
Right side:
- chrysophanol: CHEBI:3687; formula C15H10O4, charge 0; SMILES Cc1cc(O)c2c(c1)C(=O)c1cccc(O)c1C2=O
- H2O [water]: CHEBI:15377; formula H2O, charge 0; SMILES O
Reaction SMILES (left to right): CC1=CC2=C(C(=O)C3=C(C=CC=C3O)C2)C(O)=C1.O=O>>CC1=CC2=C(C(=O)C3=C(C=CC=C3O)C2=O)C(O)=C1.[H]O[H]
Status: approved, chemically balanced.

These participants make up RHEA:64276: chrysophanol-9-anthrone + O2 = chrysophanol + H2O
Comment: Published in: Chen ZG, Fujii I, Ebizuka Y, Sankawa U (1995) Purification and characterization of emodinanthrone oxygenase from Aspergillus terreus. Phytochemistry 38: 299–305. DOI:10.1016/0031-9422(94)00543-3
